Trans-cinnamate biosynthesis in Nostoc punctiforme (strain ATCC 29133 / PCC 73102)

Class: Phenylpropanoid metabolism

Sub-pathway: trans-cinnamate from L-phenylalanine
Step 1 of 1: Phenylalanine ammonia-lyase, gene Npun_R2068, UniProt B2J528, EC 4.3.1.24
  L-phenylalanine = (E)-cinnamate + NH4(+) [RHEA:21384] PMID:17240984
  Location: Cytoplasm
  Function: Catalyzes the non-oxidative deamination of L-phenylalanine to form trans-cinnamic acid, the first step in the phenylpropanoid pathway.
